Glycerophospholipid metabolism in Jannaschia sp. (strain CCS1)

Class: Membrane lipid metabolism

Member: Glycerol-3-phosphate dehydrogenase [NAD(P)+], gene gpsA (Jann_4079), UniProt Q28JW6, EC 1.1.1.94
  dihydroxyacetone phosphate + NADH + H(+) => sn-glycerol 3-phosphate + NAD(+) [RHEA:11092]
  dihydroxyacetone phosphate + NADPH + H(+) => sn-glycerol 3-phosphate + NADP(+) [RHEA:11096]
  Location: Cytoplasm
  Function: Catalyzes the reduction of the glycolytic intermediate dihydroxyacetone phosphate (DHAP) to sn-glycerol 3-phosphate (G3P), the key precursor for phospholipid synthesis.
  Evidence for the pathway: by sequence model
